Organism: Homo sapiens
Source: miRTarBase
Content: experimentally tested microRNA to target interactions; genes are those of the organism named

Weak evidence from HITS-CLIP, PMID 19536157 (16):
ADAMTS17 AP3B1 CAMKV DIP2A HLTF PGM2L1 RBM8A RPF2 SNX8 SYDE2 TERF1 TMEM78 TTC39C TUBD1 VHLL ZNF549

Weak evidence from HITS-CLIP, PMID 21572407 (3):
ANKRD36, COL13A1, ST3GAL1

Weak evidence from HITS-CLIP, PMID 23313552 (16):
- ATP5MC1 (ATP synthase membrane subunit c locus 1)
- CDK1 (cyclin dependent kinase 1)
- CLPB (ClpB family mitochondrial disaggregase)
- E2F2 (E2F transcription factor 2)
- KIAA1143 (KIAA1143)
- MCM10 (minichromosome maintenance 10 replication initiation factor)
- MXRA7 (matrix remodeling associated 7)
- NAA30 (N-alpha-acetyltransferase 30, NatC catalytic subunit)
- NXN (nucleoredoxin)
- OR7D2 (olfactory receptor family 7 subfamily D member 2)
- PLA2G2C (phospholipase A2 group IIC)
- SGSM2 (small G protein signaling modulator 2)
- TIMM29 (translocase of inner mitochondrial membrane 29)
- TMEM184C (transmembrane protein 184C)
- TNFRSF13C (TNF receptor superfamily member 13C)
- TUFT1 (tuftelin 1)

Weak evidence from HITS-CLIP, PMID 23706177 (1):
PARD6B

Weak evidence from HITS-CLIP, PMID 23824327 (60):
ABCA6, ABCG8, ACOT9, ACTR1A, BRMS1L, CFHR5, DARS2, ELP2, ERVMER34-1, ESYT2, FREM2, GATAD1, GBP6, GMCL1, IKZF3, KAT7, KBTBD6, KDELR1, KLHL23, LILRA2, LMLN, LRCH3, LRRC2, LTF, MTAP,
NCBP3, NUDCD3, OLA1, PCNX2, PDP2, PIGG, PIWIL1, PLAAT3, POGLUT3, PRR23A, PXMP4, RNF170, SKAP2, SLC1A5, SLC35B4, SLC35E1, SPC24, SPIB, SRD5A1, SRFBP1, TACO1, TBC1D24, TBL2, TMED8, TMEM250,
TRIM65, TRUB2, UBE2G2, VMAC, YIPF4, YME1L1, YY2, ZFP62, ZNF106, ZYG11B

Weak evidence from HITS-CLIP, PMID 24906430 (5):
ABCF3, ANGPT4, EHD3, REEP5, SPRYD4

Weak evidence from HITS-CLIP, PMID 27418678 (25):
ARSD, BTBD19, CD40LG, CNDP1, DENND4C, FAM241A, H6PD, HOOK3, IGDCC3, LETM1, LONP2, LSM10, LYRM4, MOG, MON1B, NAA20, PIAS2, PIGX, PSMB9, PTPN14, SMAGP, TEX22, TTLL12, ZFP14, ZNF446

Weak evidence from HITS-CLIP, PMID 28735896 (1):
- BCAS3 (BCAS3 microtubule associated cell migration factor)

Weak evidence from PAR-CLIP, PMID 20371350 (1):
- NUFIP2 (nuclear FMR1 interacting protein 2)

Weak evidence from PAR-CLIP, PMID 21572407 (15):
AKR7A2, CNBP, CXCL10, EIF3H, GAPVD1, GTF2B, GUF1, IFNAR2, KATNAL1, MRPS10, NR6A1, PARP2, POLR3K, PPP2R5C, SACK1F

Weak evidence from PAR-CLIP, PMID 22012620 (4):
ERI1, HSPA4L, PARVB, SAP30L

Weak evidence from PAR-CLIP, PMID 22100165 (2):
ALG14, NBPF3

Weak evidence from PAR-CLIP, PMID 23446348 (2):
UGDH ZNF529

Weak evidence from PAR-CLIP, PMID 23592263 (6):
- CARD10 (caspase recruitment domain family member 10)
- CYP1A1 (cytochrome P450 family 1 subfamily A member 1)
- DCTN4 (dynactin subunit 4)
- PPIC (peptidylprolyl isomerase C)
- STMP1 (short transmembrane mitochondrial protein 1)
- WRN (WRN RecQ like helicase)

Weak evidence from PAR-CLIP, PMID 24398324 (3):
AGO2, NCOA3, TP53INP1

Weak evidence from PAR-CLIP, PMID 26701625 (1):
TMEM33

Weak evidence from PAR-CLIP, PMID 27292025 (37):
C6orf141, REL, STEAP2, ALOX5AP, PRPF38A, TERF2, SMTNL2, FOXL2NB, FAM234B, NKD1, SHOC2, SMYD4, GRSF1, BORCS7, MARCHF6, CAMLG, EEF2K, ORAI2, IRAK2, MTRNR2L11, COQ7, ACAD10, BCAS4, HEATR5A, COL9A2,
MCM8, ZNF716, PDF, IL17RB, NOL10, DBT, KLF10, DSTYK, HTR5A-AS1, ZNF713, ZNF555, NUDT3

microRNA: hsa-miR-3664-5p
